TNKS1BP1 (Homo sapiens): relations recorded in Comparative Toxicogenomics Database
Pathway Commons computed the links between genes from records about chemicals. Many just mean that two genes share a chemical or a treatment in the cited papers.

TNKS1BP1 has its expression controlled by ESR2 [PMID 20884965]; FGF2 [PMID 37664457]; TP53 [PMID 19363521].
TNKS1BP1 has its state changed by OGA.
TNKS1BP1 is affected by 2,2',4,4'-Tetrabromodiphenyl ether [PMID 31675489]; 2,4,6-tribromophenol [PMID 31675489]; 2,4-dibromophenyl 2,4,6-tribromophenyl ether [PMID 31675489]; 3,3',5,5'-tetrabromobisphenol A [PMID 31675489]; 5-aza-2'-deoxycytidine [PMID 19363521]; Bisphenol B [PMID 34186270]; CGP 52608 [PMID 28238834]; Cuprizon [PMID 34122009]; FR900359 [PMID 37730182]; Lactic Acid [PMID 30851411]; N(alpha)-methyl-L-tryptophan [PMID 31054353]; Resveratrol [PMID 23557933]; aflatoxin B1 [PMID 27153756]; atrazine [PMID 22378314]; benzatropine [PMID 34122009]; benzo[a]pyrene [PMID 22316170, 27901495, 28329817]; bisphenol A [PMID 31675489, 34186270]; caffeine [PMID 35688186]; cisplatin [PMID 27392435, 27594783]; coumarin [PMID 35688186]; decabromodiphenyl ether [PMID 31675489]; enzyme inhibitor [PMID 23301498]; genistein [PMID 20884965]; hexadecanoic acid [PMID 28073184]; ivermectin [PMID 32959892].
TNKS1BP1 is affected by leflunomide [PMID 28988120]; quercetin [PMID 35688186]; sodium arsenite [PMID 30528433]; sunitinib [PMID 31533062]; temozolomide [PMID 31758290]; urethane [PMID 28818685]; valproic acid [PMID 29154799]; zoledronic acid [PMID 24714768].
TNKS1BP1 is in a complex with RORA.